# LIN7C
Type: protein
Organism: Homo sapiens
Identifier: Q9NUP9
Protein name: Protein lin-7 homolog C

Targets:
LIN7C is a component of AMOT/MPP5/INADL/LIN7C (complex). PMID 24366813
LIN7C is a component of CASK-Mint1-Veli complex (complex). PMID 16842202